A biosynthetic gene cluster
Organism: Phoma betae (NCBI taxon 1979465)
Biosynthetic class: PKS
Locus: LC011911.1
Annotation: completeness unknown, quality questionable.

Genes, in cluster order
- BAQ25461.1: putative dehydrogenase
- BAQ25462.1: putative FAD binding domain protein. predicted role: biosynthetic, additional
- bet4 (BAQ25463.1): short-chain dehydrogenase. predicted role: biosynthetic, additional; domain order PKS_KR
- bet3 (BAQ25464.1): zinc-binding dehydrogenase family protein. predicted role: biosynthetic, additional; domain order PKS_ER
- bet2 (BAQ25465.1): cytochrome P450. predicted role: biosynthetic, additional; domains p450
- bet1 (BAQ25466.1): polyketide synthase. predicted role: biosynthetic; domain order PKS_KS(Iterative-KS) - PKS_AT - PKS_DH - cMT - PKS_KR - TD
- BAQ25467.1: hypothetical protein
- BAQ25468.1: hypothetical protein

References: PMID 25530455

This cluster makes betaenone A, betaenone B, betaenone C (MIBiG BGC0001264).

Compounds
- betaenone A: C21H34O5, 366.2406 Da; SMILES CCC(C)C1C2(C3C(CC(CC3C(C1(C)O)(/C(=C/O)/C2=O)O)(C)O)C)C; database ids pubchem:5478031
- betaenone B: C21H36O5, 368.2563 Da; SMILES CC[C@@H](C)[C@@H]1[C@]([C@H]2[C@@H](C[C@@](C[C@@H]2C(=O)[C@@]1(C)O)(C)O)C)(C)C(=O)CCO; database ids pubchem:158750
- betaenone C: C21H34O5, 366.2406 Da; SMILES [H][C@@](C)(CC)[C@@]1([H])[C@](C)(O)C(=O)[C@@]2([H])C[C@](C)(O)C[C@@H](C)[C@]2([H])[C@@]1(C)C(=O)\C=C/O; database ids npatlas:NPA02632, pubchem:71308160